Ortholog: XC chemokine receptor 1
KEGG ortholog K04193
Symbol: XCR1

Pathways
- Cytokine-cytokine receptor interaction (map04060)
- Viral protein interaction with cytokine and cytokine receptor (map04061)
- Chemokine signaling pathway (map04062)

Functional classification
- KEGG Orthology (KO) > Brite Hierarchies > Protein families: signaling and cellular processes > G protein-coupled receptors
- KEGG Orthology (KO) > Brite Hierarchies > Protein families: signaling and cellular processes > Cytokine receptors
- G protein-coupled receptors > Rhodopsin family > Chemokine > C Chemokine
- Cytokine receptors > Chemokine receptors > C Chemokine

Genes in model organisms
- Homo sapiens (human): XCR1
- Mus musculus (house mouse): Xcr1
- Rattus norvegicus (rat): Xcr1
- Danio rerio (zebrafish): xcr1b.1, xcr1b.2, xcr1a.1, 793148, 793479

References
- Heiber M et al. Isolation of three novel human genes encoding G protein-coupled receptors. DNA Cell Biol 14:25-35 (1995) PMID:7832990
